RPL14: innate immunity interactions
Curated in InnateDB. Organism: Homo sapiens.

EED interacts with RPL14 (physical association). anti bait coimmunoprecipitation, epithelial cell, prostate gland, PMID 24457600; affinity chromatography technology, PMID 24457600
RNF2 interacts with RPL14 (physical association). anti bait coimmunoprecipitation, epithelial cell, prostate gland, PMID 24457600; affinity chromatography technology, PMID 24457600